MNXR188637: Pyruvate formate lyase

Reaction: acetyl-CoA (MNXM1104266) + formate (MNXM39) = pyruvate (MNXM23) + CoA (MNXM727276)
Mass and charge balanced.
Compounds:
- acetyl-CoA (MNXM1104266; chebi:57288), C23H34N7O17P3S, charge -4, SMILES CC(=O)SCCNC(=O)CCNC(=O)[C@H](O)C(C)(C)COP(=O)([O-])OP(=O)([O-])OC[C@H]1O[C@@H](N2C=NC3=C2N=CN=C3N)[C@H](O)[C@@H]1OP(=O)([O-])[O-]
- formate (MNXM39; chebi:15740), CHO2, charge -1, SMILES [H]C(=O)[O-]
- pyruvate (MNXM23; chebi:15361), C3H3O3, charge -1, SMILES CC(=O)C(=O)[O-]
- CoA (MNXM727276; chebi:57287), C21H32N7O16P3S, charge -4, SMILES CC(C)(COP(=O)([O-])OP(=O)([O-])OC[C@H]1O[C@@H](N2C=NC3=C2N=CN=C3N)[C@H](O)[C@@H]1OP(=O)([O-])[O-])[C@@H](O)C(=O)NCCC(=O)NCCS
EC numbers: 2.3.1.54 (formate C-acetyltransferase)

The same reaction in each source database:
- BiGG PFL (Pyruvate formate lyase): Acetyl-CoA + Formate = Coenzyme A + Pyruvate
- BiGG PFLACTm (Formate C-acetyltransferase, mitochondrial): Acetyl-CoA + Formate = Coenzyme A + Pyruvate
- BiGG PFLh (Pyruvate formate lyase): Acetyl-CoA + Formate = Coenzyme A + Pyruvate
- KEGG R00212 (acetyl-CoA:formate C-acetyltransferase): Acetyl-CoA + Formate <=> CoA + Pyruvate
- MetaCyc PYRUVFORMLY-RXN: acetyl-CoA + formate <=> coenzyme A + pyruvate
- Rhea 11844: formate + acetyl-CoA = pyruvate + CoA
- SABIO-RK 146: Acetyl-CoA + Formate = Pyruvate + Coenzyme A
- ModelSEED rxn00157 (Acetyl-CoA:formate C-acetyltransferase; Formate C-acetyltransferase; Pyruvate formate-lyase; R00212; acetyl-CoA:formate C-acetyltransferase; formate C-acetyltransferase; formate acetyltransferase; pyruvate formate lyase; pyruvate formate-lyase; pyruvate-formate lyase; pyruvic formate-lyase): Acetyl-CoA + Formate = CoA + Pyruvate
- ModelSEED rxn28121 (Pyruvate formate-lyase; Acetyl-CoA:formate C-acetyltransferase; Formate C-acetyltransferase; PYRUVFORMLY-RXN.m; acetyl-CoA:formate C-acetyltransferase; formate C-acetyltransferase; formate acetyltransferase; pyruvate formate lyase; pyruvate formate-lyase; pyruvate-formate lyase; pyruvic formate-lyase): Acetyl-CoA + Formate = CoA + Pyruvate
- ModelSEED rxn34258 (pyruvate formate lyase; Acetyl-CoA:formate C-acetyltransferase; Formate C-acetyltransferase; Pyruvate formate-lyase; R_PFLh; acetyl-CoA:formate C-acetyltransferase; formate C-acetyltransferase; formate acetyltransferase; pyruvate formate-lyase; pyruvate-formate lyase; pyruvic formate-lyase): CoA + Pyruvate = Acetyl-CoA + Formate
- VMH PFL: Pyruvate + Coenzyme A => Acetyl-CoA + Formate
